Regulator: LINC complex
Type: complex
Organism: Homo sapiens
Identifier: SIGNOR-C303
Members: SUN1, SYNE3, SYNE4, KASH5, SYNE1, SUN3, SUN5, SYNE2, SPAG4, SUN2

Targets:
LINC complex (complex) up-regulates Actin_cytoskeleton_reorganization (phenotype) (indirect). PMID 24481844
LINC complex (complex) up-regulates the activity of NPC (complex) by binding. PMID 28831067
LINC complex (complex) up-regulates the activity of NXF1 by binding. PMID 28831067
LINC complex (complex) up-regulates the activity of TTM complex (complex) by relocalization. PMID 30718482